Organism: Escherichia coli O1:K1 / APEC

Sub-pathway: UMP from uracil
Step 1 of 1: Uracil phosphoribosyltransferase, gene upp (Ecok1_23870), UniProt A1ADZ1, EC 2.4.2.9
  UMP + diphosphate = 5-phospho-alpha-D-ribose 1-diphosphate + uracil [RHEA:13017]
  Cofactors: Mg(2+)
  Regulation: Allosterically activated by GTP.
  Evidence for the pathway: by sequence model

Pathway: UMP biosynthesis via salvage pathway (pyrimidine metabolism) in Escherichia coli O1:K1 / APEC.
